RHEA:58024: oleanolate 3-O-glucosyltransferase

Enzyme classification: EC 2.4.1.368, oleanolate 3-O-glucosyltransferase
Equation: oleanolate + UDP-alpha-D-glucose = oleanolate 3-O-beta-D-glucoside + UDP + H(+)
Participants:
- oleanolate: CHEBI:82828; formula C30H47O3, charge -1; SMILES CC1(C)CC[C@]2(C(=O)[O-])CC[C@]3(C)C(=CC[C@@H]4[C@@]5(C)CC[C@H](O)C(C)(C)[C@@H]5CC[C@]43C)[C@@H]2C1
- UDP-alpha-D-glucose [UDP-α-D-glucose(2−)]: CHEBI:58885; formula C15H22N2O17P2, charge -2; SMILES O=c1ccn([C@@H]2O[C@H](COP(=O)([O-])OP(=O)([O-])O[C@H]3O[C@H](CO)[C@@H](O)[C@H](O)[C@H]3O)[C@@H](O)[C@H]2O)c(=O)[nH]1
- oleanolate 3-O-beta-D-glucoside [oleanolate 3-O-β-D-glucoside]: CHEBI:142488; formula C36H57O8, charge -1; SMILES CC1(C)CC[C@]2(C(=O)[O-])CC[C@]3(C)C(=CC[C@@H]4[C@@]5(C)CC[C@H](O[C@@H]6O[C@H](CO)[C@@H](O)[C@H](O)[C@H]6O)C(C)(C)[C@@H]5CC[C@]43C)[C@@H]2C1
- UDP [UDP(3−)]: CHEBI:58223; formula C9H11N2O12P2, charge -3; SMILES O=c1ccn([C@@H]2O[C@H](COP(=O)([O-])OP(=O)([O-])[O-])[C@@H](O)[C@H]2O)c(=O)[nH]1
- H(+) [hydron]: CHEBI:15378; formula H, charge 1; SMILES [H+]
Reaction SMILES (left to right): [H][C@]12CC=C3[C@]4([H])CC(C)(C)CC[C@]4(C(=O)[O-])CC[C@@]3(C)[C@]1(C)CC[C@@]1([H])C(C)(C)[C@@H](O)CC[C@]21C.O=C1C=CN([C@@H]2O[C@H](COP(=O)([O-])OP(=O)([O-])O[C@H]3O[C@H](CO)[C@@H](O)[C@H](O)[C@H]3O)[C@@H](O)[C@H]2O)C(=O)N1>>[H][C@]12CC=C3[C@]4([H])CC(C)(C)CC[C@]4(C(=O)[O-])CC[C@@]3(C)[C@]1(C)CC[C@@]1([H])C(C)(C)[C@@H](O[C@@H]3O[C@H](CO)[C@@H](O)[C@H](O)[C@H]3O)CC[C@]21C.O=C1C=CN([C@@H]2O[C@H](COP(=O)([O-])OP(=O)([O-])[O-])[C@@H](O)[C@H]2O)C(=O)N1.[H+]
Status: approved, chemically balanced.
Cross-references: MetaCyc RXN-19701

Enzymes curated in Swiss-Prot (5 proteins, 1 organisms):
- Barbarea vulgaris (Yellow rocket) (Erysimum barbarea): UGT73C11, UDP-glycosyltransferase 73C11 (K4GGT4; physiological direction left-to-right; experimental; PMID:23027665); UGT1, UDP-glycosyltransferase 1 (K4GHR9; physiological direction left-to-right; experimental; PMID:23027665); UGT73C13, UDP-glycosyltransferase 73C13 (K4GHS2; physiological direction left-to-right; experimental; PMID:23027665); UGT73C12, UDP-glycosyltransferase 73C12 (K4GIP0; physiological direction left-to-right; experimental; PMID:23027665); UGT73C10, UDP-glycosyltransferase 73C10 (K4GKX2; physiological direction left-to-right; experimental; PMID:23027665)

Literature: PMID:23027665
